Curated chemical-gene interactions, Comparative Toxicogenomics Database
Organism: Rattus norvegicus

Interactions in context:
- the compound inhibits the reaction [Dextroamphetamine results in increased phosphorylation of CREB1 protein] (PMID 12377393)
- the compound inhibits the reaction [Cocaine results in increased expression of EIF2AK3 protein] (PMID 17303341)
- the compound inhibits the reaction [Dextroamphetamine results in increased phosphorylation of ELK1 protein] (PMID 12377393)
- the compound inhibits the reaction [Cocaine results in increased expression of ERN1 protein] (PMID 17303341)
- the compound inhibits the reaction [Dextroamphetamine results in increased expression of FOS protein] (PMID 12377393)
- the compound inhibits the reaction [Cocaine results in increased expression of HSPA5 protein] (PMID 17303341)
- the compound inhibits the reaction [Dextroamphetamine results in increased phosphorylation of MAPK1 protein] (PMID 12377393)
- the compound inhibits the reaction [Dextroamphetamine results in increased phosphorylation of MAPK3 protein] (PMID 12377393)

Compound: N-phenyl-7-(hydroxyimino)cyclopropa(b)chromen-1a-carboxamide (MeSH C442478)
